Abcd1: innate immunity interactions
Curated in InnateDB. Organism: Mus musculus.

- Abcd1 interacts with Irf8 (physical association; Abcd1 dna). chromatin immunoprecipitation array, macrophage, ascites, PMID 21731497